Reaction: Acetyl-CoA + 4-Hydroxybutanoate <-> Acetate + 4-Hydroxybutyryl-CoA (SABIO-RK)